Curated chemical-gene interactions, Comparative Toxicogenomics Database
Organism: Rattus norvegicus

The compound results in increased expression of protein:
- Akt1, Crp, Il6, Tgfb1, Tnf, Vegfa (PMID 28266762)
- Acta2, Cd68, Il1b (PMID 33030083)
- Bax, Hif1a, Smad2 (PMID 28000380)

The compound results in increased activity of protein:
- Alpl, Got1, Gpt (PMID 25183945)
- Casp3 (PMID 28833918)

The compound results in increased expression of mRNA:
- Gpx1, Sod1 (PMID 25183945)
- Bax (PMID 28833918)

The compound results in decreased expression of mRNA:
- Bcl2, Nfkbia (PMID 28833918)

The compound results in decreased expression of protein:
- Bcl2 (PMID 28000380)

Interactions in context:
- Glycyrrhizic Acid inhibits the reaction [the compound results in increased expression of ACTA2 protein] (PMID 33030083)
- Carnosine inhibits the reaction [the compound results in increased expression of AKT1 protein] (PMID 28266762)
- Plant Extracts inhibits the reaction [the compound results in increased activity of ALPL protein] (PMID 25183945)
- Carnosine inhibits the reaction [the compound results in increased expression of BAX mRNA] (PMID 28833918)
- Carnosine inhibits the reaction [the compound results in increased expression of BAX protein] (PMID 28266762)
- Quercetin inhibits the reaction [the compound results in increased expression of BAX protein] (PMID 28000380)
- Carnosine inhibits the reaction [the compound results in decreased expression of BCL2 protein] (PMID 28266762)
- Quercetin inhibits the reaction [the compound results in decreased expression of BCL2 protein] (PMID 28000380)
- Carnosine inhibits the reaction [the compound results in increased activity of CASP3 protein] (PMID 28833918)
- Glycyrrhizic Acid inhibits the reaction [the compound results in increased expression of CD68 protein] (PMID 33030083)
- Carnosine inhibits the reaction [the compound results in increased expression of CRP protein] (PMID 28266762, 28833918)
- Plant Extracts inhibits the reaction [the compound results in increased activity of GOT1 protein] (PMID 25183945)
- Carnosine inhibits the reaction [the compound results in increased activity of GPT protein] (PMID 28833918)
- Plant Extracts inhibits the reaction [the compound results in increased activity of GPT protein] (PMID 25183945)
- Plant Extracts inhibits the reaction [the compound results in increased expression of GPX1 mRNA] (PMID 25183945)
- Carnosine inhibits the reaction [the compound results in increased expression of HIF1A protein] (PMID 28266762)
- Quercetin inhibits the reaction [the compound results in increased expression of HIF1A protein] (PMID 28000380)
- Glycyrrhizic Acid inhibits the reaction [the compound results in increased expression of IL1B protein] (PMID 33030083)
- Carnosine inhibits the reaction [the compound results in increased expression of IL6 protein] (PMID 28266762)
- Carnosine inhibits the reaction [the compound results in decreased expression of NFKBIA mRNA] (PMID 28833918)
- Carnosine inhibits the reaction [the compound results in increased expression of SMAD2 protein] (PMID 28266762)
- Quercetin inhibits the reaction [the compound results in increased expression of SMAD2 protein] (PMID 28000380)
- Plant Extracts inhibits the reaction [the compound results in increased expression of SOD1 mRNA] (PMID 25183945)
- Carnosine inhibits the reaction [the compound results in increased expression of TGFB1 protein] (PMID 28266762)
- Glycyrrhizic Acid inhibits the reaction [the compound results in increased expression of TGFB1 protein] (PMID 33030083)
- Carnosine inhibits the reaction [the compound results in increased expression of TNF protein] (PMID 28266762)
- Glycyrrhizic Acid inhibits the reaction [the compound results in increased expression of TNF protein] (PMID 33030083)
- Carnosine inhibits the reaction [the compound results in increased expression of VEGFA protein] (PMID 28266762)

Effects on cell and tissue processes:
- Glycyrrhizic Acid inhibits the reaction [the compound results in increased collagen fibril organization], in Lung (PMID 33030083)
- Glycyrrhizic Acid inhibits the reaction [the compound results in increased collagen fibril organization], in Salivary Glands (PMID 33030083)
- the compound results in increased collagen fibril organization, in Lung (PMID 33030083)
- the compound results in increased collagen fibril organization, in Salivary Glands (PMID 33030083)
- Glycyrrhizic Acid inhibits the reaction [[the compound results in increased detection of oxidative stress] which results in decreased abundance of Glutathione], in Lung (PMID 33030083)
- Glycyrrhizic Acid inhibits the reaction [[the compound results in increased detection of oxidative stress] which results in decreased abundance of Glutathione], in Salivary Glands (PMID 33030083)
- Glycyrrhizic Acid inhibits the reaction [[the compound results in increased detection of oxidative stress] which results in increased abundance of Malondialdehyde], in Lung (PMID 33030083)
- Glycyrrhizic Acid inhibits the reaction [[the compound results in increased detection of oxidative stress] which results in increased abundance of Malondialdehyde], in Salivary Glands (PMID 33030083)
- the compound results in increased detection of oxidative stress, in Lung (PMID 33030083)
- the compound results in increased detection of oxidative stress, in Salivary Glands (PMID 33030083)
- [the compound results in increased detection of oxidative stress] which results in decreased abundance of Glutathione, in Lung (PMID 33030083)
- [the compound results in increased detection of oxidative stress] which results in decreased abundance of Glutathione, in Salivary Glands (PMID 33030083)
- [the compound results in increased detection of oxidative stress] which results in increased abundance of Malondialdehyde, in Lung (PMID 33030083)
- [the compound results in increased detection of oxidative stress] which results in increased abundance of Malondialdehyde, in Salivary Glands (PMID 33030083)
- Carnosine inhibits the reaction [the compound results in decreased hemoglobin biosynthetic process], in Blood (PMID 28266762)
- Carnosine inhibits the reaction [the compound results in decreased hemoglobin biosynthetic process], in Serum (PMID 28833918)
- the compound results in decreased hemoglobin biosynthetic process, in Blood (PMID 28266762)
- the compound results in decreased hemoglobin biosynthetic process, in Serum (PMID 28833918)
- Glycyrrhizic Acid inhibits the reaction [[the compound results in increased inflammatory response] which results in increased expression of IL1B protein], in Lung (PMID 33030083)
- Glycyrrhizic Acid inhibits the reaction [[the compound results in increased inflammatory response] which results in increased expression of IL1B protein], in Salivary Glands (PMID 33030083)
- Glycyrrhizic Acid inhibits the reaction [[the compound results in increased inflammatory response] which results in increased expression of TNF protein], in Lung (PMID 33030083)
- Glycyrrhizic Acid inhibits the reaction [[the compound results in increased inflammatory response] which results in increased expression of TNF protein], in Salivary Glands (PMID 33030083)
- the compound results in increased inflammatory response, in Lung (PMID 33030083)
- the compound results in increased inflammatory response, in Salivary Glands (PMID 33030083)
- [the compound results in increased inflammatory response] which results in increased expression of IL1B protein, in Lung (PMID 33030083)
- [the compound results in increased inflammatory response] which results in increased expression of IL1B protein, in Salivary Glands (PMID 33030083)
- [the compound results in increased inflammatory response] which results in increased expression of TNF protein, in Lung (PMID 33030083)
- [the compound results in increased inflammatory response] which results in increased expression of TNF protein, in Salivary Glands (PMID 33030083)
- Carnosine inhibits the reaction [the compound results in increased leukocyte migration involved in inflammatory response], in Lung (PMID 28266762)
- Glycyrrhizic Acid inhibits the reaction [[the compound results in increased leukocyte migration involved in inflammatory response] which results in increased expression of CD68 protein], in Lung (PMID 33030083)
- Glycyrrhizic Acid inhibits the reaction [[the compound results in increased leukocyte migration involved in inflammatory response] which results in increased expression of CD68 protein], in Salivary Glands (PMID 33030083)
- the compound results in increased leukocyte migration involved in inflammatory response, in Lung (PMID 28266762, 33030083)
- the compound results in increased leukocyte migration involved in inflammatory response, in Salivary Glands (PMID 33030083)
- [the compound results in increased leukocyte migration involved in inflammatory response] which results in increased expression of CD68 protein, in Lung (PMID 33030083)
- [the compound results in increased leukocyte migration involved in inflammatory response] which results in increased expression of CD68 protein, in Salivary Glands (PMID 33030083)
- Plant Extracts inhibits the reaction [the compound results in increased negative regulation of glutathione biosynthetic process], in Liver (PMID 25183945)
- the compound results in increased negative regulation of glutathione biosynthetic process, in Brain, Kidney, Liver (PMID 25183945)
- Plant Extracts inhibits the reaction [the compound results in increased negative regulation of glutathione peroxidase activity], in Liver, Brain (PMID 25183945)
- the compound results in increased negative regulation of glutathione peroxidase activity, in Brain, Kidney, Liver (PMID 25183945)
- Plant Extracts inhibits the reaction [the compound results in increased negative regulation of superoxide dismutase activity], in Liver, Kidney, Brain (PMID 25183945)
- the compound results in increased negative regulation of superoxide dismutase activity, in Brain, Kidney, Liver (PMID 25183945)
- Quercetin inhibits the reaction [the compound results in increased positive regulation of apoptotic process], in Liver (PMID 28000380)
- Quercetin inhibits the reaction [the compound results in increased positive regulation of apoptotic process], in Lung (PMID 28000380)
- Quercetin inhibits the reaction [the compound results in increased positive regulation of apoptotic process], in Kidney (PMID 28000380)
- Quercetin inhibits the reaction [the compound results in increased positive regulation of apoptotic process], in Heart (PMID 28000380)
- the compound results in increased positive regulation of apoptotic process, in Liver (PMID 28000380)
- the compound results in increased positive regulation of apoptotic process, in Lung (PMID 28000380)
- the compound results in increased positive regulation of apoptotic process, in Kidney (PMID 28000380)
- the compound results in increased positive regulation of apoptotic process, in Heart (PMID 28000380)
- Plant Extracts inhibits the reaction [the compound results in increased positive regulation of cholesterol biosynthetic process], in Blood, Serum (PMID 25183945)
- the compound results in increased positive regulation of cholesterol biosynthetic process, in Blood, Serum (PMID 25183945)
- Plant Extracts inhibits the reaction [the compound results in increased positive regulation of lipid biosynthetic process], in Blood, Serum (PMID 25183945)
- the compound results in increased positive regulation of lipid biosynthetic process, in Blood, Serum (PMID 25183945)
- the compound results in increased positive regulation of lipid catabolic process, in Brain (PMID 25183945)
- Quercetin inhibits the reaction [the compound results in increased positive regulation of protein kinase B signaling], in Liver (PMID 28000380)
- Quercetin inhibits the reaction [the compound results in increased positive regulation of protein kinase B signaling], in Lung (PMID 28000380)
- Quercetin inhibits the reaction [the compound results in increased positive regulation of protein kinase B signaling], in Kidney (PMID 28000380)
- Quercetin inhibits the reaction [the compound results in increased positive regulation of protein kinase B signaling], in Heart (PMID 28000380)
- the compound results in increased positive regulation of protein kinase B signaling, in Liver (PMID 28000380)
- the compound results in increased positive regulation of protein kinase B signaling, in Lung (PMID 28000380)
- the compound results in increased positive regulation of protein kinase B signaling, in Kidney (PMID 28000380)
- the compound results in increased positive regulation of protein kinase B signaling, in Heart (PMID 28000380)
- Plant Extracts inhibits the reaction [the compound results in increased positive regulation of triglyceride biosynthetic process], in Blood, Serum (PMID 25183945)
- the compound results in increased positive regulation of triglyceride biosynthetic process, in Blood, Serum (PMID 25183945)
- the compound results in increased response to oxidative stress, in Blood (PMID 21130833)

Compound: Sodium Nitrite (MeSH D012977)
